Target: MC2R
Organism: Homo sapiens
Identifier: Q01718
Protein name: Adrenocorticotropic hormone receptor

Regulation collected from pathway and interaction resources:
MRAP (Melanocortin-2 receptor accessory protein) activates MC2R [HINT, IntAct, KEGG, SIGNOR; PMID 18077336, 28298427, 36588120, 18840636, 19151134, 19329486]
POMC (Pro-opiomelanocortin) activates MC2R [CellCall, CellChatDB, CellPhoneDB, CellTalkDB, Fantom5, HPMR, HPRD, KEGG, Ramilowski2015, SIGNOR, STRING, Wang, connectomeDB2020, iTALK; PMID 905837412213892, 9058374, 12213892, 122, 20371771]
ASIP (Agouti-signaling protein) inhibits MC2R [CellTalkDB, Cellinker, Fantom5, HPRD, Ramilowski2015, SIGNOR, connectomeDB2020, iTALK; PMID 9058374, 20371771]
MRAP2 (Melanocortin-2 receptor accessory protein 2) activates MC2R [HINT, SIGNOR; PMID 19329486, 28298427]
AGRP (Agouti-related protein) inhibits MC2R [CellPhoneDB, SIGNOR; PMID 20371771]
Signalling regulators without a cited paper, each activates MC2R: CRH [CellTalkDB, Fantom5, Guide2Pharma, Ramilowski2015, Wang, iTALK, scConnect]; LCT [KEGG]
NR5A1 (Steroidogenic factor 1) induces transcription of MC2R [DoRothEA-A, ExTRI, GEREDB, HTRI, HTRIdb, NTNU.Curated, Pavlidis2021, TFactS, TRRD, TRRUST, DoRothEA confidence A; PMID 10770490, 10811295, 12851310, 15028712, 15171714, 15879363, 16857744, 17082260, 20650879, 9178747, 9607816, 9636648, 9888512]
CREB1 (Cyclic AMP-responsive element-binding protein 1) induces transcription of MC2R [ExTRI, NTNU.Curated, TRRUST, DoRothEA confidence D; PMID 17712720]
CREM (cAMP-responsive element modulator) activates (majority of sources) or inhibits MC2R [ExTRI, TRRUST, DoRothEA confidence D; PMID 17712720]
NR1I2 (Nuclear receptor subfamily 1 group I member 2) induces transcription of MC2R [HTRI, HTRIdb, DoRothEA confidence D; PMID 19129222]
PBX1 (Pre-B-cell leukemia transcription factor 1) induces transcription of MC2R [ExTRI, Pavlidis2021; PMID 17082260]
PPARG (Peroxisome proliferator-activated receptor gamma) induces transcription of MC2R [ExTRI, NTNU.Curated; PMID 16997835]
SF1 (Splicing factor 1) induces transcription of MC2R [TRRUST; PMID 12530626]
Small molecules without a cited paper, each acts on MC2R: 5865 [CancerDrugsDB]

Intercellular roles and location: cell surface, extracellular, intracellular, plasma membrane, plasma membrane transmembrane, receptor, transmembrane